beta-1,3-galactosyl-O-glycosyl-glycoprotein beta-1,3-N-acetylglucosaminyltransferase
Rhea reaction RHEA:56220

Enzyme classification: EC 2.4.1.146, beta-1,3-galactosyl-O-glycosyl-glycoprotein beta-1,3-N-acetylglucosaminyltransferase
Equation: 3-O-{beta-D-galactosyl-(1->3)-[N-acetyl-beta-D-glucosaminyl-(1->6)]-N-acetyl-alpha-D-galactosaminyl}-L-seryl-[protein] + UDP-N-acetyl-alpha-D-glucosamine = 3-O-{beta-D-GlcNAc-(1->3)-beta-D-Gal-(1->3)-[beta-D-GlcNAc-(1->6)]-alpha-D-GalNAc}-L-seryl-[protein] + UDP + H(+)
Left side:
- 3-O-{beta-D-galactosyl-(1->3)-[N-acetyl-beta-D-glucosaminyl-(1->6)]-N-acetyl-alpha-D-galactosaminyl}-L-seryl-[protein]: GENERIC:14419; reactive part O(3)-{beta-D-galactosyl-(1->3)-[N-acetyl-beta-D-glucosaminyl-(1->6)]-N-acetyl-alpha-D-galactosaminyl}-L-serine residue (CHEBI:139605)
- UDP-N-acetyl-alpha-D-glucosamine [UDP-N-acetyl-α-D-glucosamine(2−)]: CHEBI:57705; formula C17H25N3O17P2, charge -2; SMILES CC(=O)N[C@H]1[C@@H](OP(=O)([O-])OP(=O)([O-])OC[C@H]2O[C@@H](n3ccc(=O)[nH]c3=O)[C@H](O)[C@@H]2O)O[C@H](CO)[C@@H](O)[C@@H]1O
Right side:
- 3-O-{beta-D-GlcNAc-(1->3)-beta-D-Gal-(1->3)-[beta-D-GlcNAc-(1->6)]-alpha-D-GalNAc}-L-seryl-[protein]: GENERIC:14421; reactive part O(3)-{beta-D-GlcNAc-(1->3)-beta-D-Gal-(1->3)-[beta-D-GlcNAc-(1->6)]-alpha-D-GalNAc}-L-serine residue (CHEBI:139611)
- UDP [UDP(3−)]: CHEBI:58223; formula C9H11N2O12P2, charge -3; SMILES O=c1ccn([C@@H]2O[C@H](COP(=O)([O-])OP(=O)([O-])[O-])[C@@H](O)[C@H]2O)c(=O)[nH]1
- H(+) [hydron]: CHEBI:15378; formula H, charge 1; SMILES [H+]
Reaction SMILES (left to right): *N[C@@H](CO[C@H]1O[C@H](CO[C@]2([H])O[C@H](CO)[C@@H](O)[C@H](O)[C@H]2NC(C)=O)[C@H](O)[C@H](O[C@@H]2O[C@H](CO)[C@H](O)[C@H](O)[C@H]2O)[C@H]1NC(C)=O)C(*)=O.CC(=O)N[C@H]1[C@@H](OP(=O)([O-])OP(=O)([O-])OC[C@H]2O[C@@H](N3C=CC(=O)NC3=O)[C@H](O)[C@@H]2O)O[C@H](CO)[C@@H](O)[C@@H]1O>>*N[C@@H](CO[C@H]1O[C@H](CO[C@]2([H])O[C@H](CO)[C@@H](O)[C@H](O)[C@H]2NC(C)=O)[C@H](O)[C@H](O[C@@H]2O[C@H](CO)[C@H](O[C@@H]3O[C@H](CO)[C@@H](O)[C@H](O)[C@H]3NC(C)=O)[C@H](O)[C@H]2O)[C@H]1NC(C)=O)C(*)=O.O=C1C=CN([C@@H]2O[C@H](COP(=O)([O-])OP(=O)([O-])[O-])[C@@H](O)[C@H]2O)C(=O)N1.[H+]
Status: approved, chemically balanced.
Cross-references: MetaCyc 2.4.1.146-RXN; KEGG R04636; KEGG R05901

Enzymes curated in Swiss-Prot (2 proteins, 2 organisms):
- Homo sapiens (Human): B3GNT3, N-acetyllactosaminide beta-1,3-N-acetylglucosaminyltransferase 3 (Q9Y2A9; experimental; PMID:11439191)
- Mus musculus (Mouse): B3gnt3, N-acetyllactosaminide beta-1,3-N-acetylglucosaminyltransferase 3 (Q5JCS9; by similarity)

Literature: PMID:11042166, PMID:6226356, PMID:11439191
